A KEGG ortholog group

## Pathways
  EGFR tyrosine kinase inhibitor resistance (map01521)
  Endocrine resistance (map01522)
  MAPK signaling pathway (map04010)
  ErbB signaling pathway (map04012)
  MAPK signaling pathway - fly (map04013)
  Ras signaling pathway (map04014)
  Rap1 signaling pathway (map04015)
  cGMP-PKG signaling pathway (map04022)
  cAMP signaling pathway (map04024)
  Chemokine signaling pathway (map04062)
  HIF-1 signaling pathway (map04066)
  FoxO signaling pathway (map04068)
  Sphingolipid signaling pathway (map04071)
  Phospholipase D signaling pathway (map04072)
  Oocyte meiosis (map04114)
  Autophagy - animal (map04140)
  Efferocytosis (map04148)
  mTOR signaling pathway (map04150)
  PI3K-Akt signaling pathway (map04151)
  Apoptosis (map04210)
  Cellular senescence (map04218)
  Vascular smooth muscle contraction (map04270)
  Dorso-ventral axis formation (map04320)
  VEGF signaling pathway (map04370)
  Apelin signaling pathway (map04371)
  Osteoclast differentiation (map04380)
  Focal adhesion (map04510)
  IgSF CAM signaling (map04517)
  Cadherin signaling (map04519)
  Gap junction (map04540)
  Signaling pathways regulating pluripotency of stem cells (map04550)
  Neutrophil extracellular trap formation (map04613)
  Toll-like receptor signaling pathway (map04620)
  Plant-pathogen interaction (map04626)
  Natural killer cell mediated cytotoxicity (map04650)
  T cell receptor signaling pathway (map04660)
  B cell receptor signaling pathway (map04662)
  Fc epsilon RI signaling pathway (map04664)
  Fc gamma R-mediated phagocytosis (map04666)
  TNF signaling pathway (map04668)
  Long-term potentiation (map04720)
  Neurotrophin signaling pathway (map04722)
  Cholinergic synapse (map04725)
  Serotonergic synapse (map04726)
  Long-term depression (map04730)
  Regulation of actin cytoskeleton (map04810)
  map04900 (map04900)
  Insulin signaling pathway (map04910)
  GnRH signaling pathway (map04912)
  Progesterone-mediated oocyte maturation (map04914)
  Estrogen signaling pathway (map04915)
  Melanogenesis (map04916)
  Prolactin signaling pathway (map04917)
  Thyroid hormone signaling pathway (map04919)
  Oxytocin signaling pathway (map04921)
  Relaxin signaling pathway (map04926)
  Parathyroid hormone synthesis, secretion and action (map04928)
  GnRH secretion (map04929)
  Cushing syndrome (map04934)
  Growth hormone synthesis, secretion and action (map04935)
  Alzheimer disease (map05010)
  Pathways of neurodegeneration - multiple diseases (map05022)
  Alcoholism (map05034)
  Salmonella infection (map05132)
  Yersinia infection (map05135)
  Hepatitis C (map05160)
  Hepatitis B (map05161)
  Human cytomegalovirus infection (map05163)
  Influenza A (map05164)
  Human papillomavirus infection (map05165)
  Human T-cell leukemia virus 1 infection (map05166)
  Kaposi sarcoma-associated herpesvirus infection (map05167)
  Human immunodeficiency virus 1 infection (map05170)
  Pathways in cancer (map05200)
  Proteoglycans in cancer (map05205)
  MicroRNAs in cancer (map05206)
  Chemical carcinogenesis - receptor activation (map05207)
  Chemical carcinogenesis - reactive oxygen species (map05208)
  Colorectal cancer (map05210)
  Renal cell carcinoma (map05211)
  Pancreatic cancer (map05212)
  Endometrial cancer (map05213)
  Glioma (map05214)
  Prostate cancer (map05215)
  Thyroid cancer (map05216)
  Melanoma (map05218)
  Bladder cancer (map05219)
  Chronic myeloid leukemia (map05220)
  Acute myeloid leukemia (map05221)
  Non-small cell lung cancer (map05223)
  Breast cancer (map05224)
  Hepatocellular carcinoma (map05225)
  Gastric cancer (map05226)
  Central carbon metabolism in cancer (map05230)
  Choline metabolism in cancer (map05231)
  PD-L1 expression and PD-1 checkpoint pathway in cancer (map05235)

## Diseases
  Noonan syndrome and related disorders (H00523)
  Langerhans cell histiocytosis (H01512)
  Cardiofaciocutaneous syndrome (H01745)
  Erdheim-Chester disease (H02425)
  Melorheostosis (H02631)

## Functional classification
  KEGG Orthology (KO) > Brite Hierarchies > Protein families: metabolism > Protein kinases
  Enzymes > 2. Transferases > 2.7  Transferring phosphorus-containing groups > 2.7.12  Dual-specificity kinases (those acting on Ser/Thr and Tyr residues) > 2.7.12.2  mitogen-activated protein kinase kinase
  Protein kinases > Serine/threonine kinases: STE group > STE7 family

Name of this ortholog: mitogen-activated protein kinase kinase 1
KEGG ortholog K04368
Symbol: MAP2K1, MEK1
EC: 2.7.12.2

## Genes in model organisms
  Homo sapiens (human): MAP2K1
  Mus musculus (house mouse): Map2k1
  Drosophila melanogaster (fruit fly): Dsor1
  Caenorhabditis elegans (nematode): mek-2
  Arabidopsis thaliana (thale cress): MKK6
  Rattus norvegicus (rat): Map2k1
  Danio rerio (zebrafish): map2k1
  Oryza sativa japonica (Japanese rice): MAPKK1

## Cross-references
  GO: 0004708

## References
  Seger R et al. Human T-cell mitogen-activated protein kinase kinases are related to yeast signal transduction kinases. J Biol Chem 267:25628-31 (1992) PMID:1281467
